EC 3.2.2.16: methylthioadenosine nucleosidase

Other names: 5'-methylthioadenosine nucleosidase; MeSAdo nucleosidase; methylthioadenosine methylthioribohydrolase; MTA nucleosidase
Class: Hydrolases (EC 3.-.-.-) > Glycosylases (EC 3.2.-.-) > Hydrolyzing N-glycosyl compounds (EC 3.2.2.-)
Reaction catalysed:
- S-methyl-5'-thioadenosine + H2O = 5-(methylsulfanyl)-D-ribose + adenine
Rhea reactions: S-methyl-5'-thioadenosine + H2O = 5-(methylsulfanyl)-D-ribose + adenine (RHEA:13617)
Comments:
- Unlike EC 3.2.2.9, this plant enzyme has little or no activity with S-adenosyl-L-homocysteine.
Pathways recorded on its proteins:
- Amino-acid biosynthesis; L-methionine biosynthesis via salvage pathway; S-methyl-5-thio-alpha-D-ribose 1-phosphate from S-methyl-5'-thioadenosine (hydrolase route) (1)

Swiss-Prot proteins (1 in 1 organisms):
- Arabidopsis thaliana (Mouse-ear cress): MTN1 (Q9T0I8)
